beta-D-glucosyl-N-(9Z-octadecenoyl)-sphing-4E-enine + cholesterol = N-(9Z-octadecenoyl)-sphing-4-enine + cholesteryl 3-beta-D-glucoside
Rhea reaction RHEA:58324

Left side:
- beta-D-glucosyl-N-(9Z-octadecenoyl)-sphing-4E-enine [β-D-glucosyl-N-(oleoyl)sphingosine]: CHEBI:139140; formula C42H79NO8, charge 0; SMILES CCCCCCCC/C=C\CCCCCCCC(=O)N[C@@H](CO[C@@H]1O[C@H](CO)[C@@H](O)[C@H](O)[C@H]1O)[C@H](O)/C=C/CCCCCCCCCCCCC
- cholesterol: CHEBI:16113; formula C27H46O, charge 0; SMILES CC(C)CCC[C@@H](C)[C@H]1CC[C@H]2[C@@H]3CC=C4C[C@@H](O)CC[C@]4(C)[C@H]3CC[C@]12C
Right side:
- N-(9Z-octadecenoyl)-sphing-4-enine [N-oleoylsphingosine]: CHEBI:77996; formula C36H69NO3, charge 0; SMILES CCCCCCCC/C=C\CCCCCCCC(=O)N[C@@H](CO)[C@H](O)/C=C/CCCCCCCCCCCCC
- cholesteryl 3-beta-D-glucoside [cholesteryl β-D-glucoside]: CHEBI:17495; formula C33H56O6, charge 0; SMILES CC(C)CCC[C@@H](C)[C@H]1CC[C@H]2[C@@H]3CC=C4C[C@@H](O[C@@H]5O[C@H](CO)[C@@H](O)[C@H](O)[C@H]5O)CC[C@]4(C)[C@H]3CC[C@]12C
Reaction SMILES (left to right): CCCCCCCC/C=C\CCCCCCCC(=O)N[C@@H](CO[C@@H]1O[C@H](CO)[C@@H](O)[C@H](O)[C@H]1O)[C@H](O)/C=C/CCCCCCCCCCCCC.[H][C@@]12C/C=C3/C[C@@H](O)CC[C@]3(C)[C@@]1([H])CC[C@@]1(C)[C@@]2([H])CC[C@]1([H])[C@H](C)CCCC(C)C>>CCCCCCCC/C=C\CCCCCCCC(=O)N[C@@H](CO)[C@H](O)/C=C/CCCCCCCCCCCCC.[H][C@@]12CC=C3C[C@@H](O[C@@H]4O[C@H](CO)[C@@H](O)[C@H](O)[C@H]4O)CC[C@]3(C)[C@@]1([H])CC[C@@]1(C)[C@@]2([H])CC[C@]1([H])[C@H](C)CCCC(C)C
Status: approved, chemically balanced.
Specific form of: a beta-D-glucosyl-(1<->1')-N-acylsphing-4-enine + cholesterol = cholesteryl 3-beta-D-glucoside + an N-acylsphing-4-enine (RHEA:58264)

Enzymes curated in Swiss-Prot (9 proteins, 7 organisms):
- Homo sapiens (Human): GBA1, Lysosomal acid glucosylceramidase (P04062; physiological direction left-to-right and right-to-left; experimental; PMID:24211208, PMID:32144204); GBA2, Non-lysosomal glucosylceramidase (Q9HCG7; physiological direction left-to-right and right-to-left; experimental; PMID:32144204)
- Bos taurus (Bovine): GBA1, Lysosomal acid glucosylceramidase (Q2KHZ8; physiological direction left-to-right and right-to-left; by similarity)
- Mus musculus (Mouse): Gba1, Lysosomal acid glucosylceramidase (P17439; physiological direction left-to-right and right-to-left; by similarity); Gba2, Non-lysosomal glucosylceramidase (Q69ZF3; physiological direction left-to-right and right-to-left; curator inference; PMID:32144204)
- Pan troglodytes (Chimpanzee): GBA1, Lysosomal acid glucosylceramidase (Q9BDT0; physiological direction left-to-right and right-to-left; by similarity)
- Pongo abelii (Sumatran orangutan) (Pongo pygmaeus abelii): GBA1, Lysosomal acid glucosylceramidase (Q5R8E3; physiological direction left-to-right and right-to-left; by similarity)
- Rattus norvegicus (Rat): Gba2, Non-lysosomal glucosylceramidase (Q5M868; physiological direction left-to-right and right-to-left; by similarity)
- Sus scrofa (Pig): GBA1, Lysosomal acid glucosylceramidase (Q70KH2; physiological direction left-to-right and right-to-left; by similarity)

Literature: PMID:24211208, PMID:26724485, PMID:32144204
